Reaction: H+ + NADPH + 4-Oxonon-2-enal <-> NADP+ + 4-Hydroxy-2-nonenal (SABIO-RK)
MetaNetX Reaction: MNXR132752

Caenorhabditis elegans: carbonyl reductase (NADPH) (EC 1.1.1.184), dhrs-4 (G5EGA6). Source: Bioinformatic and biochemical characterization of DCXR and DHRS2/4 from Caenorhabditis elegans (PMID 21300042).
  - 4-Oxonon-2-enal + NADPH + H+ => NADP+ + 4-Hydroxy-2-nonenal
Homo sapiens: carbonyl reductase (NADPH) (EC 1.1.1.184), CBR1 (P16152), CBR3 (O75828). Source: Human Carbonyl Reductase Catalyzes Reduction of 4-Oxonon-2-enal (PMID 15476404).
  - 4-Oxonon-2-enal + NADPH => NADP+ + 4-Hydroxy-2-nonenal; recombinant; pH 7.4, 37 °C; concentration(NADPH) 0.0005 M, kcat 3.667 s^-1, Vmax 0.0001222 ± 8.683e-06 mol s^-1 g^-1, concentration(4-Oxonon-2-enal) 1e-05 to 0.001 M, kcat/Km(4-Oxonon-2-enal) 1.063e+04 ± 1817 M^-1 s^-1, Km(4-Oxonon-2-enal) 0.000345 ± 5.37e-05 M